PPP3CA: pathway-derived functional interactions
Reactome functional interaction network. Organism: Homo sapiens.

PPP3CA acts on [activation, catalysis, same complex, shared input] NFATC1.
PPP3CA acts on [catalysis, same complex, shared input] NFATC2, NFATC3.
PPP3CA acts on [catalysis] NFATC4, PPP1R1B.
PPP3CA acts on and is inhibited (-) by [activation, inhibition] DAPP1.
PPP3CA is acted on by [activation, same complex, same reaction] CALM3.
PPP3CA is acted on by [expression control] PBX3.
PPP3CA is functionally linked, without direction, to [same complex] PPP3CB, PPP3CC, PPP3R1.
PPP3CA is functionally linked, without direction, to [same reaction] VAV2.
PPP3CA is inhibited by (-) [inhibition] FKBP1A, PPIA.